L-dopa = (E)-caffeate + NH4(+)
Rhea reaction RHEA:12520

Left side:
- L-dopa [L-dopa zwitterion]: CHEBI:57504; formula C9H11NO4, charge 0; SMILES [NH3+][C@@H](Cc1ccc(O)c(O)c1)C(=O)[O-]
Right side:
- (E)-caffeate [trans-caffeate]: CHEBI:57770; formula C9H7O4, charge -1; SMILES O=C([O-])/C=C/c1ccc(O)c(O)c1
- NH4(+) [ammonium]: CHEBI:28938; formula H4N, charge 1; SMILES [NH4+]
Reaction SMILES (left to right): [NH3+][C@@H](CC1=CC=C(O)C(O)=C1)C(=O)[O-]>>O=C([O-])/C=C/C1=CC(O)=C(O)C=C1.[H][N+]([H])([H])[H]
Status: approved, chemically balanced.
Cross-references: MetaCyc RXN-14987

Literature: PMID:23644174
